Drug: Tesevatinib tosylate (USAN)
KEGG drug D11773

[Properties]
Formula: C24H25Cl2FN4O2. C7H8O3S
Exact mass: 662.1533
Mol weight: 663.59

[Efficacy]
Antineoplastic, Receptor tyrosine kinase inhibitor

[Targets]
EGFR
ERBB2 (HER2, CD340)
EPHB4
VEGFR2 (KDR)
VEGFR3 (FLT4)

[Pathways of the targets]
EGFR tyrosine kinase inhibitor resistance (hsa01521)
MAPK signaling pathway (hsa04010)
PI3K-Akt signaling pathway (hsa04151)
Pathways in cancer (hsa05200)

[Class]
Antineoplastic
DG01918  Tyrosine kinase inhibitor
DG01917  Receptor tyrosine kinase inhibitor

[Classification]
Drug groups > Antineoplastic > DG01918  Tyrosine kinase inhibitor > DG01917  Receptor tyrosine kinase inhibitor > DG03101  Tesevatinib
Target-based classification of drugs > Protein kinases > Receptor tyrosine kinases (RTK) > EGFR family > EGFR
Target-based classification of drugs > Protein kinases > Receptor tyrosine kinases (RTK) > EGFR family > ERBB2 (HER2, CD340)
Target-based classification of drugs > Protein kinases > Receptor tyrosine kinases (RTK) > VEGFR family > VEGFR2 (KDR)
Target-based classification of drugs > Protein kinases > Receptor tyrosine kinases (RTK) > VEGFR family > VEGFR3 (FLT4)
Target-based classification of drugs > Protein kinases > Receptor tyrosine kinases (RTK) > EPH family > EPHB4

[Comment]
Treatment of cancer and polycystic kidney disease
Chemical structure group: DG03101

[Cross-references]
CAS: 1000599-06-3
PubChem: 405226639
